Polyamine metabolism in Chlamydomonas reinhardtii
Subsystem of iRC1080, a genome-scale metabolic model of Chlamydomonas reinhardtii. It holds 8 reactions and 7 genes.

1. Agmatine deiminase, nucleus, EC 3.5.3.12
   Agmatine + H2O + H+ => N-Carbamoylputrescine + Ammonium  (nucleus)
   Genes: CRv4_Au5_s1_g1160_t1

2. Arginine decarboxylase, mitochondrial, EC 4.1.1.19
   L-Arginine + H+ => Agmatine + CO2  (mitochondria)
   Genes: CRv4_Au5_s2_g8904_t1

3. Agmatine deiminase, mitochondria, EC 3.5.3.12
   Agmatine + H2O + H+ => N-Carbamoylputrescine + Ammonium  (mitochondria)
   Genes: CRv4_Au5_s1_g1160_t1

4. N-carbamoylputrescine amidase, EC 3.5.1.53
   N-Carbamoylputrescine + H2O + H+ => CO2 + Ammonium + Putrescine  (mitochondria)
   Genes: CRv4_Au5_s12_g3778_t1

5. Putrescine:oxygen oxidoreductase, EC 1.4.3.10, 1.4.3.6, 1.4.3.22
   H2O + O2 + Putrescine <=> 4-Aminobutanal + Hydrogen peroxide + Ammonium  (mitochondria)
   Genes: CRv4_Au5_s13_g4519_t1

6. 4-Aminobutyraldehyde:NAD+ oxidoreductase, EC 1.2.1.3
   4-Aminobutanal + H2O + NADP+ => 4-Aminobutanoate + 2 H+ + NADPH  (mitochondria)
   Genes: CRv4_Au5_s12_g3076_t1

7. Ornithine Decarboxylase, EC 4.1.1.17
   H+ + Ornithine => CO2 + Putrescine  (cytosol)
   Genes: CRv4_Au5_s1_g2348_t1 or CRv4_Au5_s3_g10345_t2

8. Ornithine decarboxylase, chloroplast, EC 4.1.1.17
   H+ + Ornithine => CO2 + Putrescine  (chloroplast)
   Genes: CRv4_Au5_s1_g2348_t1 or CRv4_Au5_s3_g10345_t2

Genes: CRv4_Au5_s1_g1160_t1, CRv4_Au5_s12_g3076_t1, CRv4_Au5_s2_g8904_t1, CRv4_Au5_s12_g3778_t1, CRv4_Au5_s1_g2348_t1, CRv4_Au5_s3_g10345_t2, CRv4_Au5_s13_g4519_t1